# Cp190 (Centrosomal protein 190kD) (part 1 of 3)

Organism: Drosophila melanogaster
Source: DroID transcription factor to gene interactions

Targets from modENCODE-24-JAN-11 (7533):
CG34299, CG9705, CG13531, FBgn0030170, Syx18, CG31496, PGAP5, Unc-115a, nenya, Nup44A, GckIII, CG5323, PMCA, Srp19, ChT, ATPCL, FBgn0037417, Zip71B, hng1, Polr3H, CG15484, CG5196, CG10418, CG10324, Shc,
CycT, Atg16, Golgin97, TP53INP, ReepA, lqf, ghi, CG31087, CCHa2, CG14160, CG3281, gudu, armi, FBgn0051728, CRIF, CG4610, CG4577, Tmem43, CG4496, BBS1, IntS12, CG2258, CG13306, Traf6, Psa,
Noc1, CG42375, CG12341, Cp7Fc, Phyhd1, CG13807, CG3071, CG32576, Elys, CG31886, CG13192, CG31516, galla-1, myo, Yip1d1, mRpL39, shot, hoe1, ovo, Ciao1, Marcal1, Ror, FBgn0261548, FBgn0028665, CG7785,
CG8435, SMC2, Pex13, CG7202, SP1029, CG12065, Hsf, tweek, CG31974, Tsen2, Fip1, CG14322, CG42699, CG4210, CG17562, Tdh, CG2247, Ns2, msn, Gip, Itgbn, HP6, spdi, CG30108, Idi,
CG11617, CG11034, Rab14, Alg10, Daao2, ND-ACP, mago, CG12920, spn-D, eIF4G1, CG12320, CG14312, Trax, dgt6, Dgkepsilon, Naa80, Snx1, Neos, CG10376, CG3663, CG14483, Met, CG2614, Cdc6, FRG1,
Snx17, CG5808, mam, Ctu2, CG16711, tai, CG1607, CG7231, FBgn0032679, Pkn, ATPsynF, Rsph1, Pdk, cyst, FBgn0261241, HDAC1, CG5292, galla-2, CG9257, CG7376, CG10904, RpL26, Con, Dyb, RpL23A,
TM9SF2, CG8545, asf1, RpL18A, Ald1, CG15629, l(2)k05819, Fmr1, Sptr, CG31957, Sec23, Pglym78, EMC3, CG3702, CG11334, cu, Tmem131, S, Cdk12, Gss2, CG16894, CG4658, Atu, FBgn0026753, CG13895,
PolA2, CG30383, dbo, mtd, Nin, Mybbp1A, sand, CSN7, slmo, CG12896, hzg, yl, CG31141, CG10068, CG31751, Glys, Dlic, Sse, CG5568, RluA-2, e(y)2, stac, Gen, sfl, Polr2G,
Hem, H15, Tim9a, Ras85D, Zfrp8, Exo84, CG33792, CG42542, Cdc5, Ttc1, CG11367, CG7110, egg, CG11417, Csp, CG32278, CG42376, U2A, sals, Tis11, rno, Pde11, CG7239, RhoGEF2, CG5746,
CG5790, Chd64, peng, Glg1, inaF-A, mahe, btz, CG16935, CG10660, pelo, c12.2, CG5250, CG10737, CG18273, rumi, CG4324, ScsbetaG, Glos, CG13373, Cpr62Bc, GlyRS, Clp, Nubpl, CG6204, Mrp4,
Eno, mle, senju, MetRS, CG18577, Ing3, CG1910, Pfrx, CG3061, Pgant1, tos, RpS7, BEAF-32, CG12134, CG5439, CG17068, Pex16, Lrpprc2, Trap1, CG7483, CalpA, NtR, CG17600, FBgn0033981, CG14545,
twi, Mkk4, CG5388, Galphai, CG2217, CG18661, cpa, Fbw5, CG7920, CG2076, Cdk7, CG32032, rdgA, Atat, CG17776, Rph, CG7386, CG14304, BCAS2, Cpsf73, Coq2, RfC4, Xport-A, CG2617, Abcd3,
CG4849, Fkbp39, scrib, tHMG2, NdufA3, HnRNP-K, Prat, mei-217, Lint-1, CG3860, CG11131, CG14244, kn, nonC, CG13748, Hr39, colt, Spn77Bb, Fer1HCH, HPS4, Mettl5, CG12935, Pex19, Gmppb, Bap60,
CG11902, mbo, Abd-B, CG14294, LanB2, Cln3, CG12084, Rsph4a, CG34265, AP-2sigma, CG33257, amx, CG7924, CG30271, bin3, swa, CG31064, Tdg, CG11808, Archease, CG11267, bonsai, PolE1, CG34316, Pus7,
CG9393, atms, CG3927, CG32547, Hsp23, ox, GstO1, BI-1, CycB, CG10979, CG11110, Pp1alpha-96A, FBgn0010812, Vmat, Scamp, CG8814, tefu, CG6985, CG6650, osy, zf30C, CG9855, SerRS-m, Es2, CG32091,
Bulli, PGRP-LE, Pask, CG34348, lncRNA:CR32368, Nelf-A, dysc, Fkbp59, Hs3st-B, Arl6IP1, Pex11ab, Tbcc, ThrRS, Sting, CG32024, GstE10, GstZ2, Edem2, tw, l(2)34Fd, Dnz1, Vps35, CG42455, Sqor, pcm,
Arp10, fab1, AP-1mu, CG1227, CG1513, dgo, CG8097, Grx3, ND-SGDH, CG16798, ng4, CG14646, pic, APP-BP1, fs(1)Yb, phyl, Ten-m, vari, Cog1, CG9331, CG17107, inc, Snup, Lap1, CG17996,
lic, Dad, sun, CG5731, wdb, CG11686, CG3008, scf, pon, lectin-28C, Tsp42Er, CG7789, CG15093, Rab26, CG5070, pie, CG15368, CG33332, CG6244, CG10859, CG11586, Ephrin, CG5112, CG14613, GstZ1,
CG18858, RhoGAP5A, CG17754, FBgn0283462, Nepl3, CG17272, CG17377, gukh, CG17359, Sec6, TTLL4B, CG13430, Rab11, Aldh7A1, Oatp58Dc, CG30427, bug, Btnd, TM9SF3, CG4278, CG31253, CG6277, RalGPS, Targ1, Oat,
r-l, Alp12, P5cr-2, CG10177, His3.3B, CG10098, CG14511, Nup37, Cpr67Fb, Acyp2, Jarid2, Obp8a, CG7906, CG6893, CG8079, ewg, CG4452, CG8064, Eglp1, lncRNA:CR34044, Dd, CG13085, EMC8-9, CG10026, Tet,
CG31862, Toll-7, rut, GIIIspla2, CG13605, LTV1, CG31776, GILT2, E2f2, Cpr60D, BicC, Gycbeta100B, CG4730, Trs31, RpL21, CG10470, EloC, su(w[a]), CG31010, Or59a, CG5721, CG5104, CG15880, crok, Loxl1,
ninaG, CG6962, PRL-1, CG11601, Cpr62Ba, CG5139, ric8a, Spc25, Strn-Mlck, Acsx2, CG6770, CG8620, Gar1, CG14817, mtrm, CG11885, CG33543, st, CG13097, mRpS33, her, Panx, ppan, Sym, dpr6,
CG9920, cGlr2, Dsp1, borr, heph, Cpr65Ec, CG15818, CG32280, Tmem18, CG15754, CG31126, CSN6, Sec10, san, if, CG18809, CG13308, Mppe, Spps, ND-MNLL, PTPMT1, stc, CG42379, grnd, sut3,
CG18765, lncRNA:CR40341, Ulp1, Ripalpha, Moca-cyp, Nubp2, LysP, Spn, dpp, MED9, CG9030, Ref1, S1P, Xe7, CG16903, snz, Tsr1, Sin1, kuk, Polr1E, Vha100-1, FBgn0035987, Arpc1, CG13185, CheB98a,
cm, bero, ca, CG9164, Ube4B, sip3, Rilpl, CG14488, CG9799, CG9205, LSm7, Son, Non2, flr, ssx, Nepl4, bsd, Pef, Su(z)12, Su(fu), CG9515, CG13609, CG5033, Paip1, GstD11,
eIF3m, Prx6a, CycA, CG14757, Lsm11, Acf, Ndf, CG12516, HP1D3csd, Gdap2, CG12128, Hsdl2, CdGAPr, CG10600, Tmep, Edg84A, mRpL24, CG14721, CG13084, Mcad, CG13760, CG33964, CG7137, Surf4, CR33221,
Rip11, CG15443, CG3894, mthl2, ProRS-m, GCS1, CG7546, Prx2, snf, Snapin, CG13123, Rbsn-5, CG31142, CG1998, Ufm1, CG31036, ZnT86D, shi, CG13088, mus301, CG10462, CG13022, Syx16, CG32483, Jhbp1,
CG32537, SoYb, CG31717, kibra, Hyccin, Vha68-1, ph-p, Arc2, CG2938, CG34427, CG14650, CG42268, Srp14, Dap160, Pomp, CG34008, CG12159, CG10341, CG17597, Gapdh2, CG2604, CycK, CG2794, CG43897, Taldo,
CG10916, mus201, twit, icln, CG9215, Acadvl, CG1750, Lmpt, rnh1, CG11170, Sgt, GramD1B, hui, FBgn0053123, Trm7-32, Pdrg1, CG18508, enc, alpha-Spec, Nap1, Trxr1, LeuRS-m, Muc4B, Sans, Naprt,
Ccdc58, CG6870, Semp1, CG6693, Sem1, CG11095, Mvl, CG6470, numb, vito, CG5214, Hsp60D, elg1, Mis12, Marf, Ankle2, kcc, CG6126, Shaw, CG15922, CG7457, Urod, gdl, CG8635, CG33768,
CG1024, MED1, CG8405, CG11030, Nelf-E, Dhrs4, CG7840, alpha-Man-IIa, fu, Taf10, Ugalt, CG8230, ATP6AP2, Cp110, S6kII, CG6592, CG5131, FoxP, CG40045, CG6984, CG12477, CG9084, CG42487, CG32485, CG30033,
bowl, CG12929, Unc-115b, CG17746, Rb97D, Rab10, CG17896, ome, alc, Dbp21E2, Upf1, CG1789, MED26, CG30096, Sol1, CG2202, tty, SMC5, CG17855, CtsK1, EMC2A, CG5001, osa, Ocrl, CG34245,
Vps39, Coq5, RpL29, scu, Gmer, Nepl16, CG14502, CG6695, CG8475, aralar1, CG8032, CG2061, ImpL2, CG4554, CG14408, Tpc1, GC1, CG31816, BtbVII, aPKC, Ski6, CG12237, CG11076, Prosalpha3, Bmcp,
dlt, CG5846, ZnT49B, CG7080, CG17207, HisRS, GstE2, PIG-Q, Gtpx, Hel25E, Apc, shrb, antr, CG5773, stil, Mgat3, BthD, MTF-1, Rrp47, CG8128, PolD3, mino, prd1, Acp98AB, Ssadh,
CG32195, Pngl, CG2691, Pex14, udd, santa-maria, ArgRS, CG14275, Task7, mRpS18B, CR30409, CG7133, CG14194, fz3, hyx, kermit, CG4982, Pof, Tmx3, BigH1, PolE4, Set2, Daxx, CG31633, Rs1,
CG42676, CG3652, ACC, SkpA, Tace, SCCRO, CG9410, FBgn0033466, Abcd1, CG11414, CG4884, CG34426, Ssl, CG1542, Pal2, Hakai, Klp98A, l(2)gd1, RagC-D, CG42488, CG10413, Nnk, RanBPM, CG8993, Fit2,
CG17575, jus, CG42271, FBgn0040237, timeout, alphaKap4, MED19, Bka, cag, a10, Gad1, ECSIT, CG14647, Prp31, CG18343, shd, CG5823, CG14882, gem, CG16863, CG31639, CG4291, CG16953, CG7824, mex1,
Snap24, RtcB, CG14182, TTLL5, Rpn3, dbe, AP-2mu, HP5, Tgt, Rep, CG17726, Drice, cn, Rcd1, goe, Elp5, roq, FipoQ, cact, RIC-3, CG10486, CG3436, CG6094, CG14054, Sc2,
Act88F, Rrp6, CG8202, l(2)k09022, CG30015, Pfdn1, Naxe, stg, CG6659, CG31473, Prosbeta5, Pex6, Phs, CG3223, Cluap1, CG1172, CG7707, Teh1, glob1, CG34446, dop, CG33107, CG32726, inaF-D, CG13461,
CG7183, Su(var)2-10, Wnt5, Fdx2, LSm1, E(Pc), Trp1, Syn2, Mi-2, CG5934, ckn, l(2)gl, Asap, Dlish, inaF-B, Polr2J, CG10053, CG11882, CG14563, TfIIEalpha, Ube4A, Synd, fipi, CG4049, RpS15Aa,
Mco4, Klp3A, Septin5, CG7632, ng1, CG13692, Dlc90F, CG8366, Zasp66, CG43867, CG7564, Fmo-1, Agpat1, Ubc6, Tmem63, RpS24, mtsh, CG32202, LpR2, CG7272, Frmd5, CAH16, CG12236, CG14480, RpS19b,
CG31735, obst-F, CG7791, FBgn0029173, CG13743, CG6674, side-V, Nf-YC, Cfp1, CG4000, CG12493, Ssb-c31a, Vps26, CG12608, Membrin, bbg, RpL24-like, CG16952, Orc4, CG18131, Dpit47, Sdhaf3, Tbc1d15-17, CG13148, CG11378,
DMAP1, nahoda, Rpn6, unc, CG4565, CG8778, norpA, Acyp, rb, imd, dgt1, CG8671, CG5478, fabp, CG9875, CG42260, CG8043, Non1, Amt, sr, Sec8, RpL32, CG4935, Ndc80, Rsf1,
Fpgs1, Pgk, CoRest, CG7601, CG32061, CG12093, CG8785, CG13810, twf, gzl, CG16890, lap, TTLL12, trr, TrxT, lncRNA:CR34024, GXIVsPLA2, mIF2, CG14625, CG46025, CG17129, CG13168, UbcE2M, CG8490, CG13747,
Cht8, cyp33, bigmax, Obp47b, sm, CG10435, Polr2H, ncm, MED18, Lkb1, CG17593, l(1)G0320, dia, PolQ, Arpc3B, baf, CG13955, AlkB, CG4646, Ptpmeg2, Unc50, Manf, CG13160, phol, ND-B15,
CG3808, capt, CG4734, shams, CG33474, Lon, CG5787, CG12343, Tehao, lncRNA:CR42862, HIPP1, CG1582, Oseg1, bru2, Acn, CG30349, l(3)05822, Dpm3, Grip128, Zmynd8, CG14100, Polr3D, CycY, CG18810, JTBR,
eIF3d2, CG31798, CG5611, CG42633, CG4596, mld, CG31960, msl-3, Mkp, ey, CG3534, CG33346, FBgn0259917, CG11109, CG1902, PGRP-LD, mi, ova, mu2, CG13319, Herp, Smyd4-4, spidey, eIF4G2, CG9068,
Usp14, HemK2, CG31637, CG4570, Ranbp21, PTP-ER, RpL7, l(2)37Bb, RpS28b, Nlp, CG31038, FBgn0260441, Agpat3, spin, CG12279, dx, Mob3, Non3, CG9114, Tim8, CG2063, CG9171, Smu1, Rbcn-3A, CG3631,
CalpB, CG15446, hep, P58IPK, Nnf1b, wge, CG9795, CG6282, Plod, CG15554, Zaf1, Rbbp5, dos, CG34115, Boh2, Syt12, Cpr49Ag, Cbp80, l(3)76BDm, CG10375, pcs, Gclc, sloth1, chn, trem,
Tsp68C, Srg3, Adi1, CG11164, egr, TfIIFbeta, CG31495, Gpdh1, mTTF, aph-1, CG14883, CG32816, CG13603, Ada1-2, CG42238, Irk2, ATPsyndelta, gro, pck, CG12017, CG8388, CG5854, CG10581, HPS1, ppk8,
DENR, CREG, CG11698, Snx27, CG6420, Top1, Ank, pasi1, pont, kay, Pka-C1, CG13175, Fer3, CG11413, CG9356, schlank, CG11444, wal, CG7492, RpL28, Dlip1, Exn, Proc-R, Rpt3, CG31560,
RhoGEF64C, HDAC4, RpL13A, CG6236, CG11722, sNPF, CG6885, Fnta, CG34194, Tsp42Eq, Mcm10, P32, Tak1, Prosalpha4, CG14252, lilli, CG14722, Psf1, robls54B, lncRNA:CR34047, Mondo, Nipsnap, CG15892, nocte, Blm,
FBgn0037726, lz, CG8289, Alg14, crb, grsm, mRpS30, CG13315, Sf3b1, CG8206, RpL11, Tfb4, cona, CG9578, CG13215, Hil, NELF-B, Axs, Rab40, Tnpo, CG13070, CG6409, CG18549, CG15908, CG13060,
CG3430, Cul3, CG3526, Eato, Lam, DCP2, trio, bif, HDAC6, mRpL33, CG42232, trc, CG4080, tmod, Map60, CG42540, chas, FBgn0041161, Galk, Pfdn4, fus, CG30059, Cnep1r2, Gapdh1, bel,
CG12375, mRpL35, CG9752, CG3902, CG33017, nbs, CG7872, CRMP, CG32276, Stip1, CG12605, Kebab, CNMa, CG15891, lectin-22C, CG34033, CG9485, CG6225, Nulp1, Hn, CG9806, CG2162, Gs1l, ArgRS-m, p24-1,
dsh, CG14630, CG34174, da, ND-B14.5A, papi, Gem2, CG30291, CG7367, CG11714, FBgn0052500, MtnB, loco, FBgn0000054, CG30414, CG1575, dao, hop, Mnat9, vimar, alpha-Catr, CG14965, Cht11, CG42362, ago,
Iru, mRpL1, Srrm1, CG15561, tko, CtIP, Suv3, CG2906, CG34213, Cpr78Cb, Acer, CG8003, PolrMT, Cp190, eEF1beta, Tim10, spn-B, mEFG1, Tsp47F, Hao, CG16753, CG7326, tub, Not10, CG8360,
Tspo, Bet3, Naus, 4E-T, FBgn0260460, Reg-2, CG31122, CG10254, mRpS18A, CG14657, CG12520, CG8326, CG32263, CG4186, CG13126, how, ppk11, Taf11, CecA1, Trhn, Lamtor4, IntS2, CG4259, CG8768, eIF2beta,
twe, CG32249, mRpL42, rgr, cN-IIIB, CG32409, Vps8, CG6435, yps, Dh44, Edem1, Gbeta5, Blos2, hay, Urm1, Dab, CG12121, CG14762, Mfe2, CR31958, sosie, NFAT, mthl7, Miro, U4-U6-60K,
Isha, EndoB, lin-28, CG15386, CCT1, Pi3K92E, CG2931, eIF4E5, caly, FBgn0039450, Socs16D, Gr97a, Cyt-b5, Ctf4, cav, Pldn, pns, Not3, ps, ORMDL, FBgn0267912, mRpS18C, Herc4, Fatp1, RpL23,
Tudor-SN, TpnC73F, CG32170, Jon44E, Gem3, Phae2, CR14798, Cpsf160, CG6276, Epg5, ro, Nmd3, AIMP3, tapas, CkIIalpha-i1, msk, Zw10, RpL24, eIF4E6, HP4, CG32075, Noc2, MED10, pho, maf-S,
Elo68alpha, CG9586, tho2, CG13671, MSBP, CG6321, neur, Swt1, ZnT35C, rswl, CtsL1, Ac78C, CG31388, CG15597, FBgn0260388, fs(1)N, fan, Gld, Sox102F, thoc7, FBgn0038220, Set, CG4367, Tsp3A, CG4074,
Noc3, ics, Septin1, Ctl2, RpL7A, Patr-1, corolla, Chro, FBgn0031842, to, Pp2B-14D, Su(H), CG31810, mRF1, muskelin, pasi2, glo, lva, CG17127, CG33510, Tmf, CG42450, CG17734, Pi4KIIIalpha, CG42361,
Ama, CG11857, CG42404, CG1620, CG31928, kmr, Vps45, arm, CG5715, qm, Fbxo42, mus81, mRpL46, MagR, smid, Nep1, Obp99d, Regnase-1, Mad, dgt3, CG14717, nej, sau, FBgn0034967, CG42568,
tow, SdhA, alpha-Est10, Art1, mei-218, uncNacbeta, Krn, Abl, CG8944, CG11779, HERC2, CG15743, CG5446, AnxB11, PGAP1, CG4364, CG3294, Kyat, ssp3, CG12213, drk, CG4511, apt, CG8306, FBgn0041203,
CG3638, Dbp73D, CG11777, CG42556, CG15514, fln, CG5390, ATP8A, RagA-B, Gs1, Sf3a2, MED28, Atg3, ND-MLRQ, Snoo, CG31698, CG1812, G6P, CG13566, Med, gnu, IFT57, Snrk, gammaSnap1, ND-19,
Nedd8, Mul1, CG34248, CG11598, CG32022, Capr, Pms2, CG9921, kin17, PIG-O, FBgn0025806, CG31687, yem, CG8915, pea, CG17237, Rpt6R, CG3520, AstC, Rcd-1, Lectin-galC1, CROT, CG18659, Nup188, cid,
Incenp, Nse1, pix, AhcyL2, FBgn0019947, CG31809, cora, pll, CG31248, Arl5, CG15011, CG11555, mip120, CG3847, CG14787, Pep, PpD3, CG3744, Dhod, Lint-O, CG31368, CG17568, stet, CG13896, CG11454,
siz, FBgn0261606, Tk, nmdyn-D7, Alas, Sys1, aurA, Cep135, Ypel, MnM, CG13766, Arp8, CG14495, CG17985, CG15563, CenG1A, Synj, Ars2, MED24, CtsB, Ku80, Ugt316A1, Nlg4, betaggt-I, XNP,
CG8677, CG14853, CG15530, CG14434, CG5111, Pink1, CG1951, MED30, PolH, CG7025, CG13339, Mt2, rtv, wac, Spg7, Plc21C, PIG-P, Peritrophin-A, Rabex-5, Pym, CG1907, Taf2, CG18528, Cdc37, Rcc1,
CG17752, DnaJ-1, CG1271, Spec2, Mink, ko, Pi3K21B, Lsp1alpha, Zasp52, beta4GalNAcTA, Spn88Ea, CG9922, wek, Jon65Aiii, Or67b, Alh, mud, Art7, Oatp30B, zpg, Kr-h1, ERp60, CG32813, Oseg5, endos,
FBgn0010575, und, mtm, Kpc2, Pdp, Mat1, COX6B, wol, CG42500, FBgn0036169, RpL13, ttv, Hip14, CG9849, mRpL11, Max, PPP1R15, Fancd2, CG14269, sl, Cdc16, dsx, Pstk, MKP-4, CG11300,
CG42486, CG30380, Itpr, CG7332, CG6454, CG12985, c(2)M, Vps2, Drak, CG9522, CHMP2B, CG2519, Hsp68, Ntf-2, lama, Atg7, brat, IFT52, jp, Got1, CG33303, hpRNA:CR32207, Egm, CG30373, MED22,
brn, CG5262, Cortactin, CG17328, CG17105, Vamp7, CG10543, CG33695, CG1371, CG12325, wdn, CG32772, fsd, kkv, pasha, CG6836, Pkc53E, CG32428, CG6195, Fem-1, CG3021, kune, CG34408, Gmd, PIG-M,
Aplip1, Naa35, CG10948, CG2116, Arpc2, trus, CG6421, prtp, Sf3b3, smo, CG10874, CG14464, CG17636, CG9609, CG10357, CG7565, Alp13, CG11756, dpr3, ND-B8, Ns3, mlt, dgrn, CG30020, Tapdelta,
CG42445, ND-75, RpS23, mfrn, spag, CG6005, mRpL53, dpr20, CG8195, CG3548, CG9297, Ptpa, Sps2, MED11, stumps, VhaSFD, Mdr65, CG9098, Arf1, CG30016, Cnb, CG3163, Shab, CG14877, Wdfy2,
CG10802, Alp6, CG9674, Su(Tpl), CG7083, Hcs, snama, CG15601, CG17646, p23, CG9436, CG34140, Or47a, dre4, MTPAP, l(3)neo38, HIP-R, CSN5, FBgn0011571, CD98hc, Rpp20, sotv, CG14036, Hs3st-A, PAPLA1,
FBgn0033356, pyd, Vha100-2, boca, obst-B, Obp28a, Cks85A, CG13041, FBgn0052226, Vha14-1, CG3803, mRpL14, Rack1, faf, Jig, CG7766, CG30103, KaiR1D, CG8142, CG6583, CG12822, Upf2, RpS30, Ype, CG6428,
PGAP3, l(3)07882, CG7639, Tfb1, twy, Oseg4, CG7878, TBC1D23, GlcAT-S, Shawl, alphaTub84D, CG6961, AdipoR, CG4953, ref(2)P, sim, Hsepi, Ubc2, ATPsynepsilonL, CG15535, CG12112, OXA1L, Idh3g, CG9281, CG5989,
Srr, CG17982, Ufc1, CG6638, Nrd1, Atg14, twin, Khc-73, Slc25A46a, mRpL48, Sfp84E, veli, mei-P26, CG32147, SK, Nup58, CG42363, mei-38, Cyp12b2, Rheb, CG6791, Ankrd49, CG6340, Psf2, Map205,
asrij, Glyat, Miga, alpha4GT1, grau, Ptp69D, MED6, CG15432, CG9269, Rab23, Ptp4E, CG32365, CG7810, cype, Smn, CG8950, Wdr24, CG6550, CG15571, CG2972, Cpsf6, sdt, ND-23, asl, lncRNA:CR30055,
ND-B14.5B, Cdk5alpha, CG12099, Rab2, CG6665, CG8860, ken, CG8312, Nadsyn, CG15083, CG10257, CG18749, Lac, FBgn0050007, CG13248, Gdi, DCTN1-p150, daed, Trmt61, Wnk, Orc2, CG13066, Pdk1, CG15742, CG34130,
CG11168, Vhl, Vlet, CG7379, CG15312, Odj, CG18259, salm, BaraC, Ass, Dolk, mIF3, Akt, CG9328, Lk6, eIF3e, CG3565, CG14618, CG12024, Acsl, Cftr, scramb2, Sec61beta, CG10638, CG1636,
CG14671, Pabp2, CG12016, dikar, Cth, CG3107, Grip91, CG42353, Cyp40, CG15209, SmD1, frj, CG15715, GlcAT-I, ALiX, Liprin-alpha, CG11333, ATPsynC, CG15012, Usp2, CG8389, Dph4, Snm1, CG1785, Rbm13,
Aldh, CG2211, SIDL, Not11, SpdS, CG4456, Asciz, Klp64D, POSH, Syt1, FBgn0035002, mip130, CG31917, mRpS24, CG14966, Phf5a, CG32448, CG13445, CG2186, CG10747, Chchd2, nemy, CG12009, nopo, jigr1,
tun, CG5885, CAH3, CG12594, CG9288, Ipp, Pitslre, PolZ2, CG11593, Rrp46, CG42788, CG11927, Act42A, CG14795, CG33483, CG5004, CG6154, His2Av, Aduk, RpL4, FBgn0261014, Nfs1, pAbp, CG2200, CG14402,
CG1598, vret, LpR1, CG14770, Rab6, bbc, CG12698, CG9890, CG9286, Bacc, CG18731, CG2812, SCAP, Nca, CASK, CG8172, vnc, Obp83cd, Tsp26A, CG8777, CG8298, Ir60e, Atg4a, CG3726, CG2224,
CG11836, CG18853, Caf1-180, AMPKalpha, CG32812, CG14676, CR10102, cmpy, Lapsyn, CG10232, Prosbeta2, Syx1A, Arp1, Acbp5, mRpL50, PIG-C, Tes, Slik, CG6426, spn-E, Stam, mRpS14, CG14374, CG31650, CG14764,
CG14326, CG12391, opm, Brms1, His4r, CG13484, sturkopf, Vps60, Taf4, CG9344, waw, Polr3C, fry, CG13850, dsd, Thor, CG5861, CG13344, PlexA, gcl, CG30050, Idh3b, mRpL21, CG13216, CG2246,
Roc2, Cpr49Af, lost, CG3505, CG30338, sktl, Cox10, CG14995, Alg13, moi, CIA30, mRpL10, DIP1, Dp, CG32270, Cpr76Ba, CG6015, ND-B14, CG10555, RpL36A, CG7582, CG10681, mRpL37, eIF2Bgamma, BaraA1,
Inx5, mmy, Ance-5, Polr1H, Dyrk3, okr, MICU3, Vps52, Ns1, mRpL2, CG31342, CG18135, pdm2, MBD-like, vig, Tsp42Ea, CG6933, Blos3, NijB, par-1, CG6171, CG5327, FBgn0031912, CG42383, sds22,
UK114, tex, Hrd3, CG30379, PheRS-m, DCTN4-p62, Tbce, Prp18, CG11035, Jhbp2, Tim17b1, Fsn, CG5080, CG15747, Arp5, Sec71, Zwilch, CG5577, CG14610, CaBP1, CG11970, stas, CG6574, Nf-YB, CG45263,
CG3611, FBgn0262742, Hmgcl, Rbcn-3B, CG15412, CG1888, CG5151, Trissin, Ggt-1, hd, Trf4-2, Drl-2, mew, GstT1, CG5013, CG11929, CG6425, RnrS, CG7879, CG42671, Wdr92, CG15517, snRNP-U1-70K, mbc, CG5191,
l(3)72Dn, ScpX, Ntmt, CG12768, GstO3, Chd3, Mettl4, ear, VhaM9.7-b, Ddx1, CG9147, CG9646, RASSF8, SC35, Rala, CG4822, CG13367, Cdc42, betaNACtes3, cnir, Lamtor1, CG15739, CG12316, Sema2a, CG13312,
CG1847, CG9641, CG15160, CG17648, CG11980, SelR, CG5757, Rtel1, Hsp67Bc, por, unc-13, CG2887, mRpL19, CDase, Vha16-1, CG13690, pdgy, CG4949, CG3149, CG5003, FBgn0028904, mRpS21, Cog6, CG9626, kek4,
CG11638, PrBP, RpS13, Ppt1, kz, put, Hsp83, RpL35A, KLHL18, CG9536, Sur-8, RAF2, CG15649, Hecw, Pvr, MED25, Fntb, Coprox, fmt, Sec61alpha, CG5535, CG8519, Rca1, f-cup, GATAd,
Grip, CG14903, CG8788, Muted, O-fut1, Pgant3, CG10694, rdog, SelG, Fkbp12, Polr2A, COX5B, NUCB1, CG42382, Atg1, tum, CG1677, CG15760, didum, spoon, FBgn0032906, mRpL9, CheB93a, fbl, CG4069,
rump, tzn, CG43394, CG8042, CG6845, Jheh3, PolA1, CG16852, CG7101, CG17219, CG14043, TfIIS, CG10222, mRpL28, sbm, Als2, SdhD, CG5938, CG5961, mRpL15, CG9400, Ktl, Drsl2, TM4SF, Hmu,
RhoGAP71E, CG32625, CG10194, Charon, PK2-R1, CG14811, CG4768, RpL7-like, geminin, qkr54B, dUTPase, Arc42, CG4287, CG5681, coil, Ank2, spi, ohgt, CG34199, mof, Dpm1, Gas8, CG16985, Pfdn2, nsl1,
CG4972, Pex2, CG43366, sip2, CG32017, CG32235, ttm50, CG2218, sky, Elk, Gr59d, mts, CG18262, CG33172, MICAL-like, exd, qin, CG2921, Brca2, CG6443, Arp53D, CG16964, CG32445, CG15343, Oga,
EMC4, Ravus, FBgn0036125, CG14401, mod(mdg4), l(1)G0020, lwr, dare, CG14220, CG14441, Tep2, CG34447, Mer, Rab30, mahj, CG17683, Pak, gpp, Mettl3, O-fut2, Ubc7, Bruce, lambdaTry, PIG-H, Cul2
